# Amaralin
KEGG compound C09291

Properties:
  Formula: C15H20O4
  Exact mass: 264.1362
  Mol weight: 264.32

Classification:
  Lipids > PR  Prenol lipids > PR01 Isoprenoids > PR0103 C15 isoprenoids (sesquiterpenes) > PR010342 Pseudoguaiane sesquiterpenoids
  Phytochemical compounds > Terpenoids > Sesquiterpenoids (C15) > Pseudoguaianolide

Cross-references:
  CAS: 6831-10-3
  PubChem: 11482
  LIPIDMAPS: LMPR0103420002
  KNApSAcK: C00003209
  NIKKAJI: J15.245E
